Ether lipid metabolism

ModelSEED model template for archaea, version 6. Each reaction is followed by the functional roles that bring it into a model.

1-Alkenylglycerophosphocholine + Acyl-CoA => CoA + H+ + Plasmenylcholine (rxn06313; conditional)
ATP + 1-Alkyl-sn-glycerol => ADP + 1-Alkyl-sn-glycero-3-phosphate (rxn06601; conditional)
Acetyl-CoA + 1-Alkyl-sn-glycero-3-phosphate => CoA + 2-Acetyl-1-alkyl-sn-glycero-3-phosphate (rxn06386; conditional)
H2O + 2-Acetyl-1-alkyl-sn-glycero-3-phosphate => Phosphate + H+ + 1-Alkyl-2-acetyl-sn-glycerol (rxn06385; conditional)
CDPcholine + 1-Alkyl-2-acetyl-sn-glycerol <=> CMP + H+ + 2-Acetyl-1-alkyl-sn-glycero-3-phosphocholine (rxn06652; conditional)
H2O + 2-Acetyl-1-alkyl-sn-glycero-3-phosphocholine <=> Acetate + H+ + 1-Alkyl-sn-glycero-3-phosphocholine (rxn03077; conditional)
Acetyl-CoA + 1-Alkyl-sn-glycero-3-phosphocholine => CoA + 2-Acetyl-1-alkyl-sn-glycero-3-phosphocholine (rxn02462; conditional)
1-Alkenylglycerophosphoethanolamine + Acyl-CoA => CoA + H+ + Plasmenylethanolamine (rxn06686; conditional)
H2O + Plasmenylethanolamine <=> Phosphoethanolamine + 1-Alkenyl-2-acylglycerol (rxn07258; conditional)
CDPcholine + 1-Alkenyl-2-acylglycerol <=> CMP + H+ + Plasmenylcholine (rxn06314; conditional)
H2O + 1-Alkenylglycerophosphoethanolamine <=> Phosphoethanolamine + 1-(1-Alkenyl)-sn-glycerol (rxn07257; conditional)
H2O + H+ + 1-Alkenylglycerophosphoethanolamine <=> Aminoethanol + 1-(1-Alkenyl)-sn-glycero-3-phosphate (rxn07265; conditional)
Acyl-CoA + 1-(1-Alkenyl)-sn-glycero-3-phosphate => CoA + H+ + 2-Acyl-1-(1-alkenyl)-sn-glycero-3-phosphate (rxn07259; conditional)
H2O + 2-Acyl-1-(1-alkenyl)-sn-glycero-3-phosphate => Phosphate + H+ + 1-Alkenyl-2-acylglycerol (rxn07260; conditional)
1-Alkyl-sn-glycero-3-phosphocholine + Acyl-CoA => CoA + H+ + 1-Radyl-2-acyl-sn-glycero-3-phosphocholine (rxn06379; conditional)
H2O + 2-Acyl-1-alkyl-sn-glycero-3-phosphate => Phosphate + H+ + 1-Alkyl-2-acylglycerol (rxn06610; conditional)
CDPethanolamine + 1-Alkyl-2-acylglycerol <=> CMP + 2 H+ + 1-Alkyl-2-acylglycerophosphoethanolamine (rxn07100; conditional)
NADP + 1-Alkyl-sn-glycero-3-phosphate <=> NADPH + H+ + O-Alkylglycerone phosphate (rxn06663; conditional)
Acyl-CoA + 1-Alkyl-sn-glycero-3-phosphate => CoA + H+ + 2-Acyl-1-alkyl-sn-glycero-3-phosphate (rxn06664; conditional)
Acyl-CoA + 1-Alkyl-2-acetyl-sn-glycerol => CoA + H+ + 1-O-Alkyl-2-acetyl-3-acyl-sn-glycerol (rxn06666; conditional)
CMP + 2 H+ + Plasmenylethanolamine <=> CDPethanolamine + 1-Alkenyl-2-acylglycerol (rxn07261; conditional)
H2O + H+ + Plasmenylethanolamine <=> Aminoethanol + 2-Acyl-1-(1-alkenyl)-sn-glycero-3-phosphate (rxn07262; conditional)
H+ + Choline + Plasmenylethanolamine <=> Aminoethanol + Plasmenylcholine (rxn07263; conditional)
CDPcholine + 1-Alkyl-2-acylglycerol <=> CMP + H+ + 1-Radyl-2-acyl-sn-glycero-3-phosphocholine (rxn07266; conditional)